Automatic matches of the figure's words to Homo sapiens gene names (unchecked): JAK2, SMO, GLI1, GLI3, GLI2, SUFU, BCL2, CCND1, PIM1, MCL1

Caption: Janus kinase 2 (JAK2)/signal transducer and activation of transcription (STAT) and hedgehog (Hh) signaling pathways in normal development (A) and mechanisms of Hh signaling in cancer (B). (A) JAK/STAT signaling: the JAK2/STAT signaling pathway is activated upon binding of a cytokine to its receptor, causing phosphorylation and activation of JAK2, which then recruits and phosphorylates STATs. STATs dimerize, translocate to the nucleus, and activate target gene transcription. Hh signaling: in the absence of Hh ligand, patched (PTCH) inhibits smoothened (SMO). Glioma-associated oncogene homolog 1/2 (GLI1/2) transcription factors are sequestered in the cytoplasm by a repressor complex containing suppressor of fused (SUFU) and degraded. GLI3 is released from SUFU, processed into a repressor form (GLI3R), and translocates to the nucleus to inhibit transcription of Hh pathway target genes. Hh signaling is activated upon binding of Hh to PTCH. PTCH-mediated inhibition of SMO is relieved, and SMO activates release of GLIs from the SUFU complex. Activated GLIs (GLIA) then translocate to the nucleus to regulate target gene transcription. (B) Several mechanisms of Hh pathway activation in cancer have been proposed, including ligand independent (mutation driven) and ligand dependent (autocrine or paracrine) signaling. During autocrine signaling, Hh ligands produced in the tumor activate Hh signaling in the same tumor cells. Paracrine signaling can involve tumor-to-stroma signaling or stroma-to-tumor signaling (reverse paracrine). During tumor-to-stroma signaling, Hh ligands produced in the tumor activate Hh signaling in surrounding stromal cells, which release growth hormones that in turn feed tumor growth. In the reverse model (stroma-to-tumor), which has been observed in hematologic malignancies (lymphoma, myeloid neoplasms, and multiple myeloma), Hh ligands produced in stromal cells activate Hh signaling in the tumor. BCL2, B-cell CLL/lymphoma 2; BCL2L1, BCL2-like 1; BMP, bone morphogenetic protein; CCND1, cyclin D1; MCL1, myeloid cell leukemia sequence 1; PIM1, pim-1 oncogene.
Paper: Targeting hedgehog signaling in myelofibrosis and other hematologic malignancies. Raoul Tibes, et al. J Hematol Oncol. 2014;7:18-18. PMC3975838, F1
Pathway figure: Janus kinase 2 (JAK2)/signal transducer and activation of transcription (STAT) and hedgehog (Hh) signaling pathways in normal development (A) and mechanisms of Hh signaling in cancer (B)
